# Mitochondrial processing peptidase complex
Organism: Homo sapiens
Complex Portal accession: CPX-6243
Also called: MPP complex
Assembly: Heterodimer

Metalloprotease which cleaves off the N-terminal presequence from nuclear encoded mitochondrial precursor proteins, such as the sequence that targets the proteins to the mitochondrial matrix. Common features for cleavage of the extension peptides by MPP are a proximal basic amino acid residue, usually arginine at the P2 position, distal N-terminal basic residues generally 3-10 residues from the proximal arginine and an aromatic or less often another type of bulky hydrophobic residue at position P1'; MPP also prefers polar residues such as histidine, serine, and threonine at positions P2' and P3'.

Gene Ontology: protein localization to mitochondrion (GO:0070585); metalloendopeptidase activity (GO:0004222); mitochondrial processing peptidase complex (GO:0017087); mitochondrion (GO:0005739)

Components:
1. zinc(2+) (CHEBI:29105), 1 copy
2. PMPCB (Mitochondrial-processing peptidase subunit beta, UniProt O75439), 1 copy
3. PMPCA (Mitochondrial-processing peptidase subunit alpha, UniProt Q10713), 1 copy

Disease: Multiple mitochondrial dysfunctions syndrome 6 (MMDS6) [MONDO:0054785]: an autosomal recessive, neurodegenerative disorder characterized by basal ganglia lesions, cerebellar atrophy, and neurologic regression in the first year of life. Common features include truncal hypotonia, lack of independent ambulation, poor speech, intellectual disability, and motor abnormalities, such as ataxia, dystonia, and spasticity.; Autosomal recessive cerebelloparenchymal disorder type 3 (Autosomal recessive spinocerebellar ataxia type 2, SCAR2) [Orphanet:1170] a form of spinocerebellar ataxia, a clinically and genetically heterogeneous group of cerebellar disorders due to degeneration of the cerebellum with variable involvement of the brainstem and spinal cord. SCAR2 is characterized by onset of impaired motor development and ataxic gait in early childhood. Additional features often include loss of fine motor skills, dysarthria, nystagmus, cerebellar signs, and delayed cognitive development with intellectual disability.
EC: 3.4.24.64
Reactome: R-HSA-1299458
Evidence: biological system reconstruction evidence based on inference from background scientific knowledge used in manual assertion (ECO:0005547)
References: PMID 32443488